Cellopentaose (cpd03720) in ModelSEED biochemistry

formula C30H52O26, charge 0, mass 828.0; SMILES O=C[C@H](O)[C@@H](O)[C@H](O[C@@H]1O[C@H](CO)[C@@H](O[C@@H]2O[C@H](CO)[C@@H](O[C@@H]3O[C@H](CO)[C@@H](O[C@@H]4O[C@H](CO)[C@@H](O)[C@H](O)[C@H]4O)[C@H](O)[C@H]3O)[C@H](O)[C@H]2O)[C@H](O)[C@H]1O)[C@H](O)CO; InChIKey FJCUPROCOFFUSR-YIQJLYQHSA-N

KEGG C06218, G00546; MetaCyc CPD-13237; BiGG maltpt

Formed in:
- H2O + Cellohexaose => D-Glucose + Cellopentaose (rxn03488, EC 3.2.1.74)
- H2O + Cellohexaose <=> beta-D-Glucose + Cellopentaose (rxn15522, EC 3.2.1.74)
- H2O + Cellohexaose <=> Cellopentaose + alpha-D-Glucose (rxn15523, EC 3.2.1.74)
- H2O [inside] + ATP [inside] + Cellopentaose [outside] => ADP [inside] + Phosphate [inside] + H+ [inside] + Cellopentaose [inside] (rxn18512, EC 3.6.3.18)
- H2O [inside] + ATP [inside] + Cellopentaose [inside] => ADP [inside] + Phosphate [inside] + H+ [inside] + Cellopentaose [outside] (rxn18694, EC 3.6.3.42)
Consumed in:
- H2O + Cellopentaose => D-Glucose + Cellotetraose (rxn02696, EC 3.2.1.74)
- H2O + Cellopentaose => beta-D-Glucose + Cellotetraose (rxn15427, EC 3.2.1.74)
- H2O + Cellopentaose => Cellotetraose + alpha-D-Glucose (rxn15428, EC 3.2.1.74)